SBML model, repository systemsomicslab/MSLipidMapper: Metabolism of lipids (part 2 of 11)

Organism: Schizosaccharomyces pombe 972h-
Annotated as: Reactome R-SPO-556833, GO:0006629

This event has been computationally inferred from an event that has been demonstrated in another species.The inference is based on the homology mapping from PANTHER. Briefly, reactions for which all involved PhysicalEntities (in input, output and catalyst) have a mapped orthologue/paralogue (for complexes at least 75% of components must have a mapping) are inferred to the other species. High level events are also inferred for these events to allow for easier navigation.More details and caveats of the event inference in Reactome. For details on PANTHER see also: http://www.pantherdb.org/about.jsp

- O2 [cytosol] [cytosol]: symbol species_29368; Reactome R-ALL-29368. Derived from a Reactome SimpleEntity. This is a small compound
- PIP4K2 dimers [cytosol] [cytosol]: symbol species_11071166; Reactome R-SPO-1806229; UniProt O13853 its3; Reactome R-HSA-1806229. Derived from a Reactome CandidateSet. A list of entities, one or more of which might perform the given function
- LCLAT1 [endoplasmic reticulum membrane] [endoplasmic reticulum membrane]: symbol species_11063047; UniProt O94361; Reactome R-SPO-1498783; Reactome R-HSA-1498783. Derived from a Reactome EntityWithAccessionedSequence. This is a protein
- PI5P [nucleoplasm] [nucleoplasm]: symbol species_6810408; Reactome R-ALL-6810408. Derived from a Reactome SimpleEntity. This is a small compound
- PI4KA/2B [cytosol] [cytosol]: symbol species_11071203; Reactome R-SPO-1806271; UniProt Q9UT42 lsb6; UniProt Q9USR3 stt4; Reactome R-HSA-1806271. Derived from a Reactome DefinedSet. This is a list of alternative entities, any of which can perform the given function
- 7S(8)-epoxy-17(S)-HDHA [cytosol] [cytosol]: symbol species_9024768; Reactome R-ALL-9024768. Derived from a Reactome SimpleEntity. This is a small compound
- dga1 [endoplasmic reticulum membrane] [endoplasmic reticulum membrane]: symbol species_11076642; UniProt O74850 dga1; Reactome R-SPO-5696425; Reactome R-HSA-5696425. Derived from a Reactome EntityWithAccessionedSequence. This is a protein
- 4MZYMOL [endoplasmic reticulum membrane] [endoplasmic reticulum membrane]: symbol species_194723; Reactome R-ALL-194723. Derived from a Reactome SimpleEntity. This is a small compound
- MAG [extracellular region] [extracellular region]: symbol species_6814795; Reactome R-ALL-6814795. Derived from a Reactome SimpleEntity. This is a small compound
- COR [cytosol] [cytosol]: symbol species_194035; Reactome R-ALL-194035. Derived from a Reactome SimpleEntity. This is a small compound
- LCFA(-) [plasma membrane] [plasma membrane]: symbol species_1602366; Reactome R-ALL-1602366. Derived from a Reactome SimpleEntity. This is a small compound
- 2-acyl LPE [endoplasmic reticulum membrane] [endoplasmic reticulum membrane]: symbol species_1498729; Reactome R-ALL-1498729. Derived from a Reactome SimpleEntity. This is a small compound
- PLA2G4A:Ca2+ [mitochondrial inner membrane] [mitochondrial inner membrane]: symbol species_11070758; Reactome R-SPO-1524095; UniProt Q9Y7N6 plb5; UniProt P0CU03; UniProt P0CU02 plb4; UniProt Q9UTH5 plb2; UniProt O13857 plb3; UniProt P78854 plb1; Reactome R-HSA-1524095. Derived from a Reactome Complex. Here is Reactomes nested structure for this complex: (Q9Y7N6, 2x29108, P0CU03, P0CU02, Q9UTH5, O13857, P78854). Reactome uses a nested structure for complexes, which cannot be fully represented in SBML Level 3 Version 1 core This complex/polymer has been computationally inferred (based on PANTHER) from a complex/polymer involved in an event that has been demonstrated in another species.
- PI5P [plasma membrane] [plasma membrane]: symbol species_1806240; Reactome R-ALL-1806240. Derived from a Reactome SimpleEntity. This is a small compound
- 2OH-PALM [peroxisomal matrix] [peroxisomal matrix]: symbol species_6787810; Reactome R-ALL-6787810. Derived from a Reactome SimpleEntity. This is a small compound
- PLA2(5) [cytosol] [cytosol]: symbol species_11070785; Reactome R-SPO-1524120; UniProt Q9Y7N6 plb5; UniProt P0CU03; UniProt P0CU02 plb4; UniProt Q9UTH5 plb2; UniProt O13857 plb3; UniProt P78854 plb1; Reactome R-HSA-1524120. Derived from a Reactome DefinedSet. This is a list of alternative entities, any of which can perform the given function
- FAPP [cytosol] [cytosol]: symbol species_191385; Reactome R-ALL-191385. Derived from a Reactome SimpleEntity. This is a small compound
- HMGCS1 [cytosol] [cytosol]: symbol species_11065563; UniProt P54874 hcs1; Reactome R-SPO-191329; Reactome R-HSA-191329. Derived from a Reactome EntityWithAccessionedSequence. This is a protein
- OA [cytosol] [cytosol]: symbol species_76213; Reactome R-ALL-76213. Derived from a Reactome SimpleEntity. This is a small compound
- holo-FDPS dimer [cytosol] [cytosol]: symbol species_11065555; Reactome R-SPO-981570; UniProt O14230 fps1; Reactome R-HSA-981570. Derived from a Reactome Complex. Here is Reactomes nested structure for this complex: (6x18420, 2xO14230). Reactome uses a nested structure for complexes, which cannot be fully represented in SBML Level 3 Version 1 core This complex/polymer has been computationally inferred (based on PANTHER) from a complex/polymer involved in an event that has been demonstrated in another species.
- PIK3C3:Mn2+:PIK3R4:Mn2+ [cytosol] [cytosol]: symbol species_11071251; Reactome R-SPO-1806266; UniProt O42900 vps15; UniProt P50520 pik3; Reactome R-HSA-1806266; Reactome R-HSA-1806185. Derived from a Reactome Complex. Here is Reactomes nested structure for this complex: (O42900, 2x29035, P50520). Reactome uses a nested structure for complexes, which cannot be fully represented in SBML Level 3 Version 1 core This complex/polymer has been computationally inferred (based on PANTHER) from a complex/polymer involved in an event that has been demonstrated in another species.
- PETA [cytosol] [cytosol]: symbol species_428686; Reactome R-ALL-428686. Derived from a Reactome SimpleEntity. This is a small compound
- MTMR2:MTMR12 [cytosol] [cytosol]: symbol species_11080072; Reactome R-SPO-6809705; UniProt O13819; Reactome R-HSA-6809705. Derived from a Reactome Complex. Here is Reactomes nested structure for this complex: (2xO13819). Reactome uses a nested structure for complexes, which cannot be fully represented in SBML Level 3 Version 1 core This complex/polymer has been computationally inferred (based on PANTHER) from a complex/polymer involved in an event that has been demonstrated in another species.
- ppn1 [lysosomal lumen] [lysosomal lumen]: symbol species_11070964; UniProt Q9C1W8 ppn1; Reactome R-SPO-1605710; Reactome R-HSA-1605710. Derived from a Reactome EntityWithAccessionedSequence. This is a protein
- M6PR [transport vesicle] [transport vesicle]: symbol species_11072014; UniProt O59745; Reactome R-SPO-6814613; Reactome R-HSA-6814613. Derived from a Reactome EntityWithAccessionedSequence. This is a protein
- GGT1, 5 dimers [plasma membrane] [plasma membrane]: symbol species_11067132; Reactome R-SPO-2162130; UniProt Q9US04 ggt1; UniProt O14194 ggt2; Reactome R-HSA-2162130. Derived from a Reactome DefinedSet. This is a list of alternative entities, any of which can perform the given function
- bile salts [cytosol] [cytosol]: symbol species_193416; Reactome R-ALL-193416. Derived from a Reactome DefinedSet. This is a list of alternative entities, any of which can perform the given function
- fit1 [endoplasmic reticulum membrane] [endoplasmic reticulum membrane]: symbol species_11085862; UniProt Q9HGM4 fit1; Reactome R-SPO-8857655; Reactome R-HSA-8857655. Derived from a Reactome EntityWithAccessionedSequence. This is a protein
- CDP-DAG [endoplasmic reticulum membrane] [endoplasmic reticulum membrane]: symbol species_426955; Reactome R-ALL-426955. Derived from a Reactome SimpleEntity. This is a small compound
- NADP+ [mitochondrial matrix] [mitochondrial matrix]: symbol species_113563; Reactome R-ALL-113563. Derived from a Reactome SimpleEntity. This is a small compound
- LCFA(-) [mitochondrial outer membrane] [mitochondrial outer membrane]: symbol species_1524103; Reactome R-ALL-1524103. Derived from a Reactome SimpleEntity. This is a small compound
- MAG,DAG [mitochondrial intermembrane space] [mitochondrial intermembrane space]: symbol species_5696066; Reactome R-ALL-5696066. Derived from a Reactome DefinedSet. This is a list of alternative entities, any of which can perform the given function
- PI [Golgi membrane] [Golgi membrane]: symbol species_1524146; Reactome R-ALL-1524146. Derived from a Reactome SimpleEntity. This is a small compound
- MCFA-CoA, LCFA-CoA [endoplasmic reticulum lumen] [endoplasmic reticulum lumen]: symbol species_8848288; Reactome R-ALL-8848288. Derived from a Reactome DefinedSet. This is a list of alternative entities, any of which can perform the given function
- holo-FDPS dimer:NBPs [cytosol] [cytosol]: symbol species_11084144; Reactome R-SPO-9717836; UniProt O14230 fps1; Reactome R-HSA-9717836. Derived from a Reactome Complex. Here is Reactomes nested structure for this complex: (3177, 3164, 3059, 6x18420, 7259, 3176, 3141, 2xO14230). Reactome uses a nested structure for complexes, which cannot be fully represented in SBML Level 3 Version 1 core This complex/polymer has been computationally inferred (based on PANTHER) from a complex/polymer involved in an event that has been demonstrated in another species.
- ARF1:GTP [Golgi membrane] [Golgi membrane]: symbol species_11071240; Reactome R-SPO-1806286; UniProt P36579 arf1; Reactome R-HSA-1806286; Reactome R-HSA-1806265; Reactome R-HSA-1806258. Derived from a Reactome Complex. Here is Reactomes nested structure for this complex: (15996, P36579). Reactome uses a nested structure for complexes, which cannot be fully represented in SBML Level 3 Version 1 core This complex/polymer has been computationally inferred (based on PANTHER) from a complex/polymer involved in an event that has been demonstrated in another species.
- LTC4 [cytosol] [cytosol]: symbol species_266066; Reactome R-ALL-266066. Derived from a Reactome SimpleEntity. This is a small compound
- CERA [plasma membrane] [plasma membrane]: symbol species_429807; Reactome R-ALL-429807. Derived from a Reactome SimpleEntity. This is a small compound
- 25OH-CHOL [endoplasmic reticulum membrane] [endoplasmic reticulum membrane]: symbol species_8868399; Reactome R-ALL-8868399. Derived from a Reactome SimpleEntity. This is a small compound
- steroid sulfate [endoplasmic reticulum lumen] [endoplasmic reticulum lumen]: symbol species_9841212; Reactome R-ALL-9841212. Derived from a Reactome SimpleEntity. This is a small compound
- 5beta-cholestan-3alpha,7alpha-diol [cytosol] [cytosol]: symbol species_192030; Reactome R-ALL-192030. Derived from a Reactome SimpleEntity. This is a small compound
- PI(4,5)P2 [plasma membrane] [plasma membrane]: symbol species_179856; Reactome R-ALL-179856. Derived from a Reactome SimpleEntity. This is a small compound
- CDP-DAG [mitochondrial inner membrane] [mitochondrial inner membrane]: symbol species_1524064; Reactome R-ALL-1524064. Derived from a Reactome SimpleEntity. This is a small compound
- 4S(5)-epoxy-17(R)-HDHA [cytosol] [cytosol]: symbol species_9024577; Reactome R-ALL-9024577. Derived from a Reactome SimpleEntity. This is a small compound
- SYNJs,OCRL [cytosol] [cytosol]: symbol species_11071230; Reactome R-SPO-1806173; UniProt O14306; UniProt Q9USQ6 syj2; UniProt O43001 syj1; Reactome R-HSA-1806173. Derived from a Reactome DefinedSet. This is a list of alternative entities, any of which can perform the given function
- CIT [cytosol] [cytosol]: symbol species_76190; Reactome R-ALL-76190. Derived from a Reactome SimpleEntity. This is a small compound
- SGPP [endoplasmic reticulum membrane] [endoplasmic reticulum membrane]: symbol species_11068337; Reactome R-SPO-428667; UniProt Q9P6N5; Reactome R-HSA-428667. Derived from a Reactome DefinedSet. This is a list of alternative entities, any of which can perform the given function
- Cho [cytosol] [cytosol]: symbol species_264618; Reactome R-ALL-264618. Derived from a Reactome SimpleEntity. This is a small compound
- 1-acyl LPG [mitochondrial inner membrane] [mitochondrial inner membrane]: symbol species_1524027; Reactome R-ALL-1524027. Derived from a Reactome SimpleEntity. This is a small compound
- LTA4H:Zn2+ [cytosol] [cytosol]: symbol species_11067154; Reactome R-SPO-266038; UniProt O94544 lap2; Reactome R-HSA-266038. Derived from a Reactome Complex. Here is Reactomes nested structure for this complex: (29105, O94544). Reactome uses a nested structure for complexes, which cannot be fully represented in SBML Level 3 Version 1 core This complex/polymer has been computationally inferred (based on PANTHER) from a complex/polymer involved in an event that has been demonstrated in another species.
- PLA2(13) [cytosol] [cytosol]: symbol species_11070815; Reactome R-SPO-1524143; UniProt Q9Y7N6 plb5; UniProt P0CU03; UniProt P0CU02 plb4; UniProt Q9UTH5 plb2; UniProt O13857 plb3; UniProt P78854 plb1; Reactome R-HSA-1524143. Derived from a Reactome DefinedSet. This is a list of alternative entities, any of which can perform the given function
- 25OH-CHOL [plasma membrane] [plasma membrane]: symbol species_8868400; Reactome R-ALL-8868400. Derived from a Reactome SimpleEntity. This is a small compound
- CoA-SH [endoplasmic reticulum lumen] [endoplasmic reticulum lumen]: symbol species_162743; Reactome R-ALL-162743. Derived from a Reactome SimpleEntity. This is a small compound
- PLA2(14) [cytosol] [cytosol]: symbol species_11070810; Reactome R-SPO-1524142; UniProt Q9Y7N6 plb5; UniProt P0CU03; UniProt P0CU02 plb4; UniProt Q9UTH5 plb2; UniProt O13857 plb3; UniProt P78854 plb1; Reactome R-HSA-1524142. Derived from a Reactome DefinedSet. This is a list of alternative entities, any of which can perform the given function
- DBI,ACBD7:MCFA-CoA,LCFA-CoA [endoplasmic reticulum lumen] [endoplasmic reticulum lumen]: symbol species_11080581; Reactome R-SPO-8848291; UniProt Q9Y7Z3; Reactome R-HSA-8848291. Derived from a Reactome Complex. Here is Reactomes nested structure for this complex: (83139, 90546, 2xQ9Y7Z3). Reactome uses a nested structure for complexes, which cannot be fully represented in SBML Level 3 Version 1 core This complex/polymer has been computationally inferred (based on PANTHER) from a complex/polymer involved in an event that has been demonstrated in another species.
- 4CHOL7a,24(S)DONE [endoplasmic reticulum membrane] [endoplasmic reticulum membrane]: symbol species_193724; Reactome R-ALL-193724. Derived from a Reactome SimpleEntity. This is a small compound
- NAD+ [cytosol] [cytosol]: symbol species_29360; Reactome R-ALL-29360. Derived from a Reactome SimpleEntity. This is a small compound
- 5S,6S-epoxy-18(R)-HEPE [cytosol] [cytosol]: symbol species_9023708; Reactome R-ALL-9023708. Derived from a Reactome SimpleEntity. This is a small compound
- MTM1 [cytosol] [cytosol]: symbol species_11071184; UniProt O13819; Reactome R-SPO-1604646; Reactome R-HSA-1604646. Derived from a Reactome EntityWithAccessionedSequence. This is a protein
- Btn-ACACB:2Mn2+ polymer [mitochondrial outer membrane] [mitochondrial outer membrane]: symbol species_11066303; Reactome R-SPO-8867341; UniProt P78820 cut6; Reactome R-HSA-8867341. Derived from a Reactome Polymer. Molecules that consist of an indeterminate number of repeated units. Includes complexes whose stoichiometry is variable or unknown. The repeated unit(s) is(are) identified in the repeatedUnit slot This complex/polymer has been computationally inferred (based on PANTHER) from a complex/polymer involved in an event that has been demonstrated in another species.
- 4CZYMOL [endoplasmic reticulum membrane] [endoplasmic reticulum membrane]: symbol species_194657; Reactome R-ALL-194657. Derived from a Reactome SimpleEntity. This is a small compound
- Btn-p-S222-ACACB:2Mn2+ polymer [mitochondrial outer membrane] [mitochondrial outer membrane]: symbol species_11066310; Reactome R-SPO-8876893; UniProt P78820 cut6; Reactome R-HSA-8876893. Derived from a Reactome Polymer. Molecules that consist of an indeterminate number of repeated units. Includes complexes whose stoichiometry is variable or unknown. The repeated unit(s) is(are) identified in the repeatedUnit slot This complex/polymer has been computationally inferred (based on PANTHER) from a complex/polymer involved in an event that has been demonstrated in another species.
- PI [plasma membrane] [plasma membrane]: symbol species_426658; Reactome R-ALL-426658. Derived from a Reactome SimpleEntity. This is a small compound
- MVA5PP [cytosol] [cytosol]: symbol species_191403; Reactome R-ALL-191403. Derived from a Reactome SimpleEntity. This is a small compound
- PI3P [early endosome membrane] [early endosome membrane]: symbol species_1806200; Reactome R-ALL-1806200. Derived from a Reactome SimpleEntity. This is a small compound
- PE [endoplasmic reticulum membrane] [endoplasmic reticulum membrane]: symbol species_1500581; Reactome R-ALL-1500581. Derived from a Reactome SimpleEntity. This is a small compound
- IDI1 or 2 [cytosol] [cytosol]: symbol species_11065601; Reactome R-SPO-191397; UniProt Q10132 idi1; Reactome R-HSA-191397. Derived from a Reactome Complex. Here is Reactomes nested structure for this complex: (Q10132, 18420). Reactome uses a nested structure for complexes, which cannot be fully represented in SBML Level 3 Version 1 core This complex/polymer has been computationally inferred (based on PANTHER) from a complex/polymer involved in an event that has been demonstrated in another species.
- dga1 [endoplasmic reticulum membrane] [endoplasmic reticulum membrane]: symbol species_11079163; UniProt O74850 dga1; Reactome R-SPO-6800325; Reactome R-HSA-6800325; Reactome R-HSA-6800338. Derived from a Reactome EntityWithAccessionedSequence. This is a protein
- atROL [cytosol] [cytosol]: symbol species_30209; Reactome R-ALL-30209. Derived from a Reactome SimpleEntity. This is a small compound
- PLA2(8) [cytosol] [cytosol]: symbol species_11070663; Reactome R-SPO-1524040; UniProt Q9Y7N6 plb5; UniProt P0CU03; UniProt P0CU02 plb4; UniProt Q9UTH5 plb2; UniProt O13857 plb3; UniProt P78854 plb1; Reactome R-HSA-1524040. Derived from a Reactome DefinedSet. This is a list of alternative entities, any of which can perform the given function
- AA-CoA [cytosol] [cytosol]: symbol species_548819; Reactome R-ALL-548819. Derived from a Reactome SimpleEntity. This is a small compound
- G3P [mitochondrial matrix] [mitochondrial matrix]: symbol species_188458; Reactome R-ALL-188458. Derived from a Reactome SimpleEntity. This is a small compound
- SQOX [cytosol] [cytosol]: symbol species_191309; Reactome R-ALL-191309. Derived from a Reactome SimpleEntity. This is a small compound
- LCFA(-) [endoplasmic reticulum membrane] [endoplasmic reticulum membrane]: symbol species_1524021; Reactome R-ALL-1524021. Derived from a Reactome SimpleEntity. This is a small compound
- erg7 [endoplasmic reticulum membrane] [endoplasmic reticulum membrane]: symbol species_11065581; UniProt Q10231 erg7; Reactome R-SPO-191371; Reactome R-HSA-191371. Derived from a Reactome EntityWithAccessionedSequence. This is a protein
- GPCho [cytosol] [cytosol]: symbol species_1498750; Reactome R-ALL-1498750. Derived from a Reactome SimpleEntity. This is a small compound
- 4CHOL7a,12a,27TONE [endoplasmic reticulum membrane] [endoplasmic reticulum membrane]: symbol species_9617026; Reactome R-ALL-9617026. Derived from a Reactome SimpleEntity. This is a small compound
- 1-MMG [mitochondrial matrix] [mitochondrial matrix]: symbol species_8934414; Reactome R-ALL-8934414. Derived from a Reactome SimpleEntity. This is a small compound
- 5beta-cholestan-7alpha-ol-3-one [cytosol] [cytosol]: symbol species_191980; Reactome R-ALL-191980. Derived from a Reactome SimpleEntity. This is a small compound
- PI3P [endoplasmic reticulum membrane] [endoplasmic reticulum membrane]: symbol species_5676030; Reactome R-ALL-5676030. Derived from a Reactome SimpleEntity. This is a small compound
- SPHK2 inhibitors [cytosol] [cytosol]: symbol species_9695954; Reactome R-ALL-9695954. Derived from a Reactome CandidateSet. A list of entities, one or more of which might perform the given function
- 1-acyl LPI [endoplasmic reticulum membrane] [endoplasmic reticulum membrane]: symbol species_1498733; Reactome R-ALL-1498733. Derived from a Reactome SimpleEntity. This is a small compound
- PI(3,5)P2 [late endosome membrane] [late endosome membrane]: symbol species_1806289; Reactome R-ALL-1806289. Derived from a Reactome SimpleEntity. This is a small compound
- 1-acyl LPA [mitochondrial outer membrane] [mitochondrial outer membrane]: symbol species_1500580; Reactome R-ALL-1500580. Derived from a Reactome SimpleEntity. This is a small compound
- H2O2 [peroxisomal matrix] [peroxisomal matrix]: symbol species_113575; Reactome R-ALL-113575. Derived from a Reactome SimpleEntity. This is a small compound
- CDP-Cho [cytosol] [cytosol]: symbol species_1524060; Reactome R-ALL-1524060. Derived from a Reactome SimpleEntity. This is a small compound
- 14DMLANOL [endoplasmic reticulum membrane] [endoplasmic reticulum membrane]: symbol species_194633; Reactome R-ALL-194633. Derived from a Reactome SimpleEntity. This is a small compound
- PI3P [Golgi membrane] [Golgi membrane]: symbol species_1806159; Reactome R-ALL-1806159. Derived from a Reactome SimpleEntity. This is a small compound
- 17R(16)-epoxy-DHA [cytosol] [cytosol]: symbol species_9024893; Reactome R-ALL-9024893. Derived from a Reactome SimpleEntity. This is a small compound
- PI5P [late endosome membrane] [late endosome membrane]: symbol species_1806212; Reactome R-ALL-1806212. Derived from a Reactome SimpleEntity. This is a small compound
- AA-PC [endoplasmic reticulum membrane] [endoplasmic reticulum membrane]: symbol species_9915525; Reactome R-ALL-9915525. Derived from a Reactome SimpleEntity. This is a small compound
- 5beta-cholestan-7alpha,24(S)-diol-3-one [cytosol] [cytosol]: symbol species_193760; Reactome R-ALL-193760. Derived from a Reactome SimpleEntity. This is a small compound
- MCFA, LCFA [cytosol] [cytosol]: symbol species_5690064; Reactome R-ALL-5690064. Derived from a Reactome DefinedSet. This is a list of alternative entities, any of which can perform the given function
- 25OH-CHOL [cytosol] [cytosol]: symbol species_192148; Reactome R-ALL-192148. Derived from a Reactome SimpleEntity. This is a small compound
- SO4(2-) [endoplasmic reticulum lumen] [endoplasmic reticulum lumen]: symbol species_1609649; Reactome R-ALL-1609649. Derived from a Reactome SimpleEntity. This is a small compound
- H+ [nuclear envelope] [nuclear envelope]: symbol species_194688; Reactome R-ALL-194688. Derived from a Reactome SimpleEntity. This is a small compound
- HCO3- [cytosol] [cytosol]: symbol species_111627; Reactome R-ALL-111627. Derived from a Reactome SimpleEntity. This is a small compound
- ETA [cytosol] [cytosol]: symbol species_1498751; Reactome R-ALL-1498751. Derived from a Reactome SimpleEntity. This is a small compound
- lysophosphatidylcholine [plasma membrane] [plasma membrane]: symbol species_2239407; Reactome R-ALL-2239407. Derived from a Reactome SimpleEntity. This is a small compound
- cardiolipin [mitochondrial inner membrane] [mitochondrial inner membrane]: symbol species_1524072; Reactome R-ALL-1524072. Derived from a Reactome SimpleEntity. This is a small compound
- HSD17B2 [endoplasmic reticulum membrane] [endoplasmic reticulum membrane]: symbol species_11080914; UniProt Q9URV8; Reactome R-SPO-8862104; Reactome R-HSA-8862104. Derived from a Reactome EntityWithAccessionedSequence. This is a protein
- ABCC3 [plasma membrane] [plasma membrane]: symbol species_11065754; UniProt Q10185 abc2; Reactome R-SPO-194172; Reactome R-HSA-194172. Derived from a Reactome EntityWithAccessionedSequence. This is a protein
- PLA2(11) [cytosol] [cytosol]: symbol species_11070769; Reactome R-SPO-1524151; UniProt Q9Y7N6 plb5; UniProt P0CU03; UniProt P0CU02 plb4; UniProt Q9UTH5 plb2; UniProt O13857 plb3; UniProt P78854 plb1; Reactome R-HSA-1524151. Derived from a Reactome DefinedSet. This is a list of alternative entities, any of which can perform the given function
- SMPD2,3:Mg2+ [plasma membrane] [plasma membrane]: symbol species_11070974; Reactome R-SPO-1606266; UniProt O74369 css1; Reactome R-HSA-1606266. Derived from a Reactome Complex. Here is Reactomes nested structure for this complex: (O74369, 18420). Reactome uses a nested structure for complexes, which cannot be fully represented in SBML Level 3 Version 1 core This complex/polymer has been computationally inferred (based on PANTHER) from a complex/polymer involved in an event that has been demonstrated in another species.
- PI3P [late endosome membrane] [late endosome membrane]: symbol species_1806198; Reactome R-ALL-1806198. Derived from a Reactome SimpleEntity. This is a small compound
- TM7SF2 [endoplasmic reticulum membrane] [endoplasmic reticulum membrane]: symbol species_11065790; UniProt Q09195 erg24; Reactome R-SPO-194710; Reactome R-HSA-194710. Derived from a Reactome EntityWithAccessionedSequence. This is a protein
- CoA-SH [cytosol] [cytosol]: symbol species_76194; Reactome R-ALL-76194. Derived from a Reactome SimpleEntity. This is a small compound
- bile salts and acids [extracellular region] [extracellular region]: symbol species_192483; Reactome R-ALL-192483. Derived from a Reactome DefinedSet. This is a list of alternative entities, any of which can perform the given function
- bHBA [mitochondrial matrix] [mitochondrial matrix]: symbol species_73911; Reactome R-ALL-73911. Derived from a Reactome SimpleEntity. This is a small compound
- MVA [cytosol] [cytosol]: symbol species_191424; Reactome R-ALL-191424. Derived from a Reactome SimpleEntity. This is a small compound
- active ARSA:Ca2+ [lysosomal lumen] [lysosomal lumen]: symbol species_11072009; Reactome R-SPO-1606814; UniProt Q9C0V7; Reactome R-HSA-1606814. Derived from a Reactome Complex. Here is Reactomes nested structure for this complex: (2xQ9C0V7, 2x29108). Reactome uses a nested structure for complexes, which cannot be fully represented in SBML Level 3 Version 1 core This complex/polymer has been computationally inferred (based on PANTHER) from a complex/polymer involved in an event that has been demonstrated in another species.
- HMGCR dimer [endoplasmic reticulum membrane] [endoplasmic reticulum membrane]: symbol species_11065573; Reactome R-SPO-191277; UniProt Q10283 hmg1; Reactome R-HSA-191277. Derived from a Reactome Complex. Here is Reactomes nested structure for this complex: (2xQ10283). Reactome uses a nested structure for complexes, which cannot be fully represented in SBML Level 3 Version 1 core This complex/polymer has been computationally inferred (based on PANTHER) from a complex/polymer involved in an event that has been demonstrated in another species.
- Btn-ACACA [cytosol] [cytosol]: symbol species_11063000; UniProt P78820 cut6; Reactome R-SPO-2976730; Reactome R-HSA-2976730. Derived from a Reactome EntityWithAccessionedSequence. This is a protein
- PI(4,5)P2 [Golgi membrane] [Golgi membrane]: symbol species_1806165; Reactome R-ALL-1806165. Derived from a Reactome SimpleEntity. This is a small compound
- 14DMLANOL [nuclear envelope] [nuclear envelope]: symbol species_194704; Reactome R-ALL-194704. Derived from a Reactome SimpleEntity. This is a small compound
- CMP [cytosol] [cytosol]: symbol species_109395; Reactome R-ALL-109395. Derived from a Reactome SimpleEntity. This is a small compound
- PI [endoplasmic reticulum membrane] [endoplasmic reticulum membrane]: symbol species_426639; Reactome R-ALL-426639. Derived from a Reactome SimpleEntity. This is a small compound
- NADH [mitochondrial matrix] [mitochondrial matrix]: symbol species_29362; Reactome R-ALL-29362. Derived from a Reactome SimpleEntity. This is a small compound
- NADH [cytosol] [cytosol]: symbol species_73473; Reactome R-ALL-73473. Derived from a Reactome SimpleEntity. This is a small compound
- H2O [endoplasmic reticulum lumen] [endoplasmic reticulum lumen]: symbol species_113519; Reactome R-ALL-113519. Derived from a Reactome SimpleEntity. This is a small compound
- ACOT13 tetramer [cytosol] [cytosol]: symbol species_11076076; Reactome R-SPO-5690047; UniProt P87304; Reactome R-HSA-5690047; Reactome R-HSA-5690052. Derived from a Reactome Complex. Here is Reactomes nested structure for this complex: (4xP87304). Reactome uses a nested structure for complexes, which cannot be fully represented in SBML Level 3 Version 1 core This complex/polymer has been computationally inferred (based on PANTHER) from a complex/polymer involved in an event that has been demonstrated in another species.
- ACA [mitochondrial matrix] [mitochondrial matrix]: symbol species_73909; Reactome R-ALL-73909. Derived from a Reactome SimpleEntity. This is a small compound
- 4a-carboxy-5a-cholest-8-en-3b-ol [endoplasmic reticulum membrane] [endoplasmic reticulum membrane]: symbol species_9945792; Reactome R-ALL-9945792. Derived from a Reactome SimpleEntity. This is a small compound
- LPIN [endoplasmic reticulum membrane] [endoplasmic reticulum membrane]: symbol species_11070942; Reactome R-SPO-1500636; UniProt Q9UUJ6 ned1; Reactome R-HSA-1500636. Derived from a Reactome DefinedSet. This is a list of alternative entities, any of which can perform the given function